Organism: Oryza sativa subsp. indica (Rice)

Sub-pathway: L-tryptophan from chorismate
Step 1 of 5: Anthranilate synthase alpha subunit 1, chloroplastic, gene ASA1, UniProt A2XNK3, EC 4.1.3.27
  chorismate + L-glutamine = anthranilate + pyruvate + L-glutamate + H(+) [RHEA:21732]
  Regulation: Feedback inhibition by tryptophan.
  Location: Plastid, chloroplast
  Function: Part of a heterotetrameric complex that catalyzes the two-step biosynthesis of anthranilate, an intermediate in the biosynthesis of L-tryptophan. In the first step, the glutamine-binding beta subunit of anthranilate synthase (AS) provides the glutamine amidotransferase activity which generates ammonia as a substrate that, along with chorismate, is used in the second step, catalyzed by the large alpha subunit of AS to produce anthranilate (By similarity).

Pathway: L-tryptophan biosynthesis (amino-acid biosynthesis) in Oryza sativa subsp. indica (Rice).
